Type: protein
Organism: Homo sapiens

Curated causal relations that act on it:
CSF1R (Macrophage colony-stimulating factor 1 receptor) up-regulates [this protein].
  Evidence (PMID 24890514; Homo sapiens): Studies with multipotent precursor cell lines (Fig. 4A) indicate that CSF-1R Tyr-807 and Tyr-721 promote macrophage differentiation via the PLC-γ2 pathway

BLK (Tyrosine-protein kinase Blk) up-regulates the activity of [this protein] by phosphorylation.
  Evidence (PMID 29545808; Homo sapiens): Lyn, Syk, Btk, and Blk can also phosphorylate and enhance the activation of phospholipase C gamma 2 (PLCgamma2), which hydrolyzes PI (4,5) P2 to create inositol 3,4,5-trisphosphate (IP3) and diacylglycerol (DAG), stimulating Ca 2+ mobilization and protein kinase C (PKC), respectively.

BTK (Tyrosine-protein kinase BTK) up-regulates the activity of [this protein] by phosphorylation at Tyr1217 (LNNQLFLyDTHQNLR), Tyr1197 (LESEEELySSCRQLR), Tyr753 (ERDINSLyDVSRMYV), Tyr759 (LYDVSRMyVDPSEIN).
  Evidence (PMID 11507089; Homo sapiens): These findings indicate that the phosphorylations of the tyrosine residues 753, 759, 1197, and 1217, which have been identified as btk-dependent phosphorylation sites in vitro, coordinately contribute to bcr-induced activation of plcgamma2.

BTK (Tyrosine-protein kinase BTK) up-regulates [this protein] by phosphorylation at Tyr759 (LYDVSRMyVDPSEIN), Tyr753 (ERDINSLyDVSRMYV).
  Evidence (PMID 11606584; Homo sapiens, B-lymphocyte): By measuring the ability of human plcgamma2 to restore calcium responses to the b-cell receptor stimulation or oxidative stress in a b-cell line (dt40) deficient in plcgamma2, we have demonstrated that two tyrosine residues, tyr(753) and tyr(759), were important for the plcgamma2 signaling function.Of the two kinases that previously have been proposed to phosphorylate plcgamma2, btk, and syk, purified btk had much greater ability to phosphorylate recombinant plcgamma2 in vitro, whereas syk efficiently phosphorylated adapter protein blnk.

FYN (Tyrosine-protein kinase Fyn) up-regulates the activity of [this protein] by phosphorylation at Tyr753 (ERDINSLyDVSRMYV), Tyr759 (LYDVSRMyVDPSEIN).
  Evidence (PMID 7682059; in vitro): The phosphorylation of purified phospholipase C-gamma 1 (PLC-gamma 1) and PLC-gamma 2 by src-family-protein tyrosine kinases (PTKs) P56lck, p53/56lyn, p59hck, p59fyn, and p60src was studied in vitro. All five PTKs phosphorylated PLC-gamma 1 and PLC-gamma 2, suggesting that both PLC-gamma isozymes can be phosphorylated in cells by any of the src-family PTKs in response to the activation of cell surface receptors.

HCK (Tyrosine-protein kinase HCK) up-regulates the activity of [this protein] by phosphorylation at Tyr759 (LYDVSRMyVDPSEIN), Tyr753 (ERDINSLyDVSRMYV).
  Evidence (PMID 7682059; in vitro): The phosphorylation of purified phospholipase C-gamma 1 (PLC-gamma 1) and PLC-gamma 2 by src-family-protein tyrosine kinases (PTKs) P56lck, p53/56lyn, p59hck, p59fyn, and p60src was studied in vitro. All five PTKs phosphorylated PLC-gamma 1 and PLC-gamma 2, suggesting that both PLC-gamma isozymes can be phosphorylated in cells by any of the src-family PTKs in response to the activation of cell surface receptors.

LCK (Tyrosine-protein kinase Lck) up-regulates [this protein] by phosphorylation at Tyr759 (LYDVSRMyVDPSEIN), Tyr753 (ERDINSLyDVSRMYV).
  Evidence (PMID 12181444; Homo sapiens): In vitro phosphorylation experiments with recombinant plcgamma2 and recombinant lck, fyn, and lyn tyrosine kinases showed that phosphorylation of plcgamma2 led to activation of the recombinant enzyme.

LYN (Tyrosine-protein kinase Lyn) up-regulates the activity of [this protein] by phosphorylation at Tyr753 (ERDINSLyDVSRMYV), Tyr759 (LYDVSRMyVDPSEIN).
  Evidence (PMID 7682059; in vitro): The phosphorylation of purified phospholipase C-gamma 1 (PLC-gamma 1) and PLC-gamma 2 by src-family-protein tyrosine kinases (PTKs) P56lck, p53/56lyn, p59hck, p59fyn, and p60src was studied in vitro. All five PTKs phosphorylated PLC-gamma 1 and PLC-gamma 2, suggesting that both PLC-gamma isozymes can be phosphorylated in cells by any of the src-family PTKs in response to the activation of cell surface receptors.

SYK (Tyrosine-protein kinase SYK) up-regulates the activity of [this protein] by phosphorylation.
  Evidence (PMID 25955968; Homo sapiens): Syk in turn phosphorylates and activates the B cell linker protein (BLNK), phosphoinositide 3-kinase (PI3K) and phospholipase Cγ2 (PLCγ2). Syk in turn phosphorylates and activates the B cell linker protein (BLNK), phosphoinositide 3-kinase (PI3K) and phospholipase Cgamma2 (PLCgamma2).

TRPM7 (Transient receptor potential cation channel subfamily M member 7) up-regulates the activity of [this protein] by phosphorylation at Thr1045 (LQPESMRtEKYDPMP), Ser1164 (AVKSGFRsVPLKNGY).
  Evidence (PMID 22759789; Homo sapiens): We present data indicating that TRPM7 phosphorylates PLCgamma2 at position Ser1164 in the C2-domain, and at position Thr1045 in the linker between the catalytic region and the C2 domain.
  Evidence (PMID 22759789; Homo sapiens): We present data indicating that TRPM7 phosphorylates phospholipase Cγ2 at position Ser1164 in the C2-domain, and at position Thr1045 in the linker between the catalytic region and the C2 domain.

INPP5D (Phosphatidylinositol 3,4,5-trisphosphate 5-phosphatase 1) down-regulates the activity of [this protein] by dephosphorylation.
  Evidence (PMID 32323266; Homo sapiens, B-lymphocyte): An adaptor protein Dok-3 mediates the suppressive function of LYN. The Dok-3 phosphorylated by LYN upon BCR stimulation forms a complex with GRB2, which allows it to enter into the signalosome and associate with activation of SHIP protein. This translocation facilitates the efficient inhibition of PLCc2 and SYK from activation, subsequently resulting in the suppression of downstream Ca2+ signaling.

Regulated entity: PLCG2
Identifier: P16885
Protein name: 1-phosphatidylinositol 4,5-bisphosphate phosphodiesterase gamma-2